MLX (MAX-like protein X)
Signalling relations curated in SPIKE. Organism: Homo sapiens.

Interacts with: MNT (IP) [PMID 10918583]; SAP30BP (Y2H) [PMID 18255255]; GABARAPL2 (IP) [PMID 16189514]